Relations of Homo sapiens LINC00482 in Comparative Toxicogenomics Database, through Pathway Commons

LINC00482 is affected by Arsenic [PMID 25304211]; N,N-diethyl-m-toluamide [PMID 28991164]; Resveratrol [PMID 23557933]; aflatoxin B1 [PMID 22100608]; all-trans-retinoic acid [PMID 23724009]; benzo[a]pyrene [PMID 27901495]; cisplatin [PMID 27392435]; fipronil [PMID 28991164]; silicon dioxide [PMID 25895662]; triclosan [PMID 30510588]; valproic acid [PMID 29154799].